Cross-talk pathway in RSV infection
Respiratory Syncytial Virus Induces RelA Release from Cytoplasmic 100-kDa  NF-κB2 Complexes via a Novel Retinoic Acid-inducible  Gene-I·NF-κB-inducing Kinase Signaling  Pathway. Ping Liu, et al. J Biol Chem. 2008 Aug 22;283(34):23169-23178. PMC2516985, F8

Cross-talk pathway in RSV infection. Shown is a schematic model that shows the signaling cascade downstream of RIG-I that diverges to activate the canonical, noncanonical, and cross-talk pathways. The presence of RSV dsRNA is sensed by the cytosolic RIG-I helicase, which associates with the mitochondrial bound MAVS via heterotypic CARD domain interactions. This complex mediates activation of the typical IKK resulting in RelA release from IκBα-sequestered complexes. In parallel, the NIK·IKKα complex is activated, resulting in activation of the noncanonical and cross-talk pathway by stimulating the 100-kDa NF-κB2 proteolysis. Mito, mitochondria; p65, RelA.

Possible Mus musculus genes, matched automatically to the figure's text: tm, Mavs, Relb
